Drug: Dimemorfan phosphate (JP19)
KEGG drug D01506
Also called: Astomin (TN)

Properties:
- Formula: C18H25N. H3PO4
- Exact mass: 353.1756
- Mol weight: 353.39

Efficacy:
- Antitussive

Classification:
- Anatomical Therapeutic Chemical (ATC) classification > R RESPIRATORY SYSTEM > R05 COUGH AND COLD PREPARATIONS > R05D COUGH SUPPRESSANTS, EXCL. COMBINATIONS WITH EXPECTORANTS > R05DA Opium alkaloids and derivatives > R05DA11 Dimemorfan
- Therapeutic category of drugs in Japan > 2  Agents affecting individual organs > 22  Respiratory organ agents > 222  Antitussives > 2229  Others
- Classification of Japanese OTC drugs > Agents for respiratory organs > 26 Antitussives and expectorants
- Risk category of Japanese OTC drugs > Third-class OTC drugs > Inorganic and organic chemicals > Dimemorfan
- Drugs listed in the Japanese Pharmacopoeia > Chemicals
- Rx-to-OTC switch list in Japan [br08314.html]

Comment:
- Opium alkaloid, morphinan
- Therapeutic category: 2229
- ATC code: R05DA11
- Chemical structure group: DG01080
- Product (DG01080): D01506<JP>

Cross-references:
- CAS: 36304-84-4
- PubChem: 7848569
- ChEBI: 31496
- LigandBox: D01506
- J-GLOBAL: J321.674H
